Gluconeogenesis in Campylobacter jejuni subsp. jejuni serotype O:6 (strain 81116 / NCTC 11828)

Class: Carbohydrate biosynthesis

Member: Fructose-1,6-bisphosphatase class 1, gene fbp (C8J_0787), UniProt A8FLP9, EC 3.1.3.11
  beta-D-fructose 1,6-bisphosphate + H2O = beta-D-fructose 6-phosphate + phosphate [RHEA:11064]
  Cofactors: Mg(2+)
  Location: Cytoplasm
  Evidence for the pathway: by sequence model
Member: Phosphoenolpyruvate carboxykinase (ATP), gene pckA (C8J_0869), UniProt A8FLY1, EC 4.1.1.49
  oxaloacetate + ATP = phosphoenolpyruvate + ADP + CO2 [RHEA:18617]
  Cofactors: Mn(2+)
  Location: Cytoplasm
  Evidence for the pathway: by sequence model
